# DMC1

Organism: Saccharomyces cerevisiae S288C
Source: Gene Ontology annotations (SGD)

Repressed targets (1):
- SRS2 (S000003628), DNA helicase SRS2: target of ATPase inhibitor activity, direct assay, PMID 30301803

Regulator gene: S000000981, recombinase DMC1
